Possible Homo sapiens genes, matched automatically to the figure's text: IFNG, FANCA, FANCC, STAT1, FANCE, ATR, ATM, FANCG, ATF1, FANCD2, BRCA2, BARD1, BRCA1, RAD51, PLK1, BACH1, MLH1, BLM, MRE11, MSH2, LBP, TRAF6, JAK1, TYK2, STAT3, SOCS3, SP1, CCR1, ARG2, IL4R, CCR5, TNF

Caption: Ingenuity canonical pathway analysis. Differentially expressed genes were mapped to the Ingenuity Canonical Pathway library to identify significantly altered canonical signaling pathways. (a) ‘IL-10 Signaling’ and (b) ‘Role of BRCA1 in DNA Damage Response’ were influenced by 35 µM HNE at 24 h and 6 h, respectively. Genes or gene products are represented as nodes and the intensity of the node color indicates the degree of up- (red) or down- (green) regulation.
Paper: Comparative Analysis of Gene Expression Changes Mediated by Individual Constituents of Hemozoin. Alexandra C. Schrimpe, et al. Chem Res Toxicol. ;22(3):433-445. PMC4208677, F4
Pathway figure: Ingenuity canonical pathway analysis
